# PDK-1

Organism: Mus musculus
Source: Phospho.ELM

Substrates and sites (4):
- Akt1 (Akt serine/threonine kinase 1): T308 EGIKDGATMKTFCGTPEYLAP; PMID 12682057, 19047061
- Tssk3 (testis-specific serine kinase 3): T168 LPKSRRELSQTFCGSTAYAAP; PMID 16336268
- Rps6ka3 (ribosomal protein S6 kinase A3): T577 QLRAENGLLMTPCYTANFVAP; PMID 10480933
- Prkaca (protein kinase, cAMP dependent, catalytic, alpha): T198 FAKRVKGRTWTLCGTPEYLAP; PMID 12372837
